Pars2 (MGI:MGI:2386296)
GO-CAM causal activity model. Organism: Mus musculus.

Other statements:
- Pars2 (located in mitochondrion) [high throughput direct assay: PMID 18614015]